Organisms with evidence: Photinus pyralis, Luciola mingrelica
Source: MetaCyc
The source copy stores no step order; order and directions below are inferred from shared metabolites.

Steps:
1. arbutin + H2O => D-glucopyranose + hydroquinone (EC 3.2.1.21)
   no enzyme is linked to this step in the database
2. 2 hydroquinone + oxygen => 2 1,4-benzoquinone + 2 H2O (EC 1.14.18.1)
   no enzyme is linked to this step in the database
3. 1,4-benzoquinone + L-cysteine => 2-amino-3-[(2,5-dihydroxyphenyl)sulfanyl]propanoate
   no enzyme is linked to this step in the database
4. 2-amino-3-[(2,5-dihydroxyphenyl)sulfanyl]propanoate + L-cysteine + 4 oxidized unknown electron carrier => L-firefly luciferin + CO2 + H2O + H+ + 4 reduced unknown electron carrier
   no enzyme is linked to this step in the database
5. L-firefly luciferin + ATP + H+ => (L-firefly luciferyl)adenylate + diphosphate
   enzyme: L-firefly luciferin--CoA ligase / D-firefly luciferin 4-monooxygenase [Photinus pyralis], encoded by Luc1 (H1AD96); located in peroxisomal lumen
   follows step 14
6. (L-firefly luciferyl)adenylate + coenzyme A => L-firefly luciferyl-CoA + AMP + H+
   enzyme: L-firefly luciferin--CoA ligase / D-firefly luciferin 4-monooxygenase [Photinus pyralis], encoded by Luc1 (H1AD96); located in peroxisomal lumen
7. L-firefly luciferyl-CoA <=> D-firefly luciferyl-CoA (EC 5.1.99.M3)
   no enzyme is linked to this step in the database
8. D-firefly luciferyl-CoA + H2O => D-firefly luciferin + coenzyme A + H+ (EC 3.1.2.20)
   no enzyme is linked to this step in the database
9. D-firefly luciferin + ATP + H+ => (D-firefly luciferyl)adenylate + diphosphate
   enzyme: L-firefly luciferin--CoA ligase / D-firefly luciferin 4-monooxygenase [Luciola mingrelica], encoded by luciferase (Q26304)
   enzyme: L-firefly luciferin--CoA ligase / D-firefly luciferin 4-monooxygenase [Photinus pyralis], encoded by Luc1 (H1AD96); located in peroxisomal lumen
10. (D-firefly luciferyl)adenylate + oxygen => firefly oxyluciferin-dioxetanone + AMP + H+ + hν
   enzyme: L-firefly luciferin--CoA ligase / D-firefly luciferin 4-monooxygenase [Luciola mingrelica], encoded by luciferase (Q26304)
   enzyme: L-firefly luciferin--CoA ligase / D-firefly luciferin 4-monooxygenase [Photinus pyralis], encoded by Luc1 (H1AD96); located in peroxisomal lumen
11. firefly oxyluciferin-dioxetanone => excited state firefly oxyluciferin + CO2
   enzyme: L-firefly luciferin--CoA ligase / D-firefly luciferin 4-monooxygenase [Luciola mingrelica], encoded by luciferase (Q26304)
   enzyme: L-firefly luciferin--CoA ligase / D-firefly luciferin 4-monooxygenase [Photinus pyralis], encoded by Luc1 (H1AD96); located in peroxisomal lumen
12. excited state firefly oxyluciferin => ground state firefly oxyluciferin + hν (spontaneous)
   enzyme: Luciferin 4-monooxygenase [Luciola mingrelica], encoded by luciferase (Q26304)
   enzyme: enzyme [Photinus pyralis], encoded by Luc1 (H1AD96); located in peroxisomal lumen
13. ground state firefly oxyluciferin + H2O + a reduced unknown electron carrier => 2-cyano-6-hydroxybenzothiazole + thioglycolate + H+ + an oxidized unknown electron carrier (EC 3.12.1.M1)
   enzyme: luciferin regenerating enzyme [Photinus pyralis], encoded by LRE (Q95YI4)
14. 2-cyano-6-hydroxybenzothiazole + L-cysteine + an oxidized unknown electron carrier => L-firefly luciferin + ammonium + a reduced unknown electron carrier
   no enzyme is linked to this step in the database

Genes (3): Luc1, luciferase, LRE

The pathway described above is: firefly bioluminescence

Identifier: PWY-7913
Pathway class: Bioluminescence
Expected taxonomic range: Lampyridae
